Automatic matches of the figure's words to Homo sapiens gene names (unchecked): ADAM10, HEY, HEY2

Caption: Notch signaling pathway. The ligand on the receiving cell connects the cell that acts as a presenter for the notch receptor. ADAM metalloprotease and γ-secretase split the Notch extracellular truncated (NEXT) domain, forming the notch intracellular domain (NICD). NICD is introduced into the nucleus and is a complex of transcription factors CSL 9 CBF1/hairless/lack 1 and transcriptional coactivator of mastermind-like proteins (MAML). The complex would then activate the target gene’s transcription. Treatment with diallyl trisulfide (DATS) boosts the expression of tumor suppressor microRNAs miR-143 and miR-145. When microRNAs bind to Notch1 mRNA, the mRNA is degraded, but the Notch1 protein is not translated. Curcumin inhibits Notch1 transcription and expression and the nucleus’ Hes-1, Hey-1, and Hey-2 genes ().
Paper: Exploring the recent trends in perturbing the cellular signaling pathways in cancer by natural products. Md. Mominur Rahman, et al. Front Pharmacol. 2022;13:950109. PMC9498834, F2
Pathway figure: Exploring the recent trends in perturbing the cellular signaling pathways in cancer by natural products
